L-arginine biosynthesis in Methylacidiphilum infernorum (isolate V4) (Methylokorus infernorum (strain V4))

Class: Amino-acid biosynthesis

Sub-pathway: N(2)-acetyl-L-ornithine from L-glutamate
Step 3 of 4: N-acetyl-gamma-glutamyl-phosphate reductase, gene argC (Minf_2363), UniProt B3E0U0, EC 1.2.1.38
  N-acetyl-L-glutamate 5-semialdehyde + phosphate + NADP(+) = N-acetyl-L-glutamyl 5-phosphate + NADPH + H(+) [RHEA:21588]
  Location: Cytoplasm
  Evidence for the pathway: by sequence model
